Left side:
- 3,4-dihydroxyphenylacetyl-CoA [3,4-dihydroxyphenylacetyl-CoA(4−)]: CHEBI:189558; formula C29H38N7O19P3S, charge -4; SMILES CC(C)(COP(=O)([O-])OP(=O)([O-])OC[C@H]1O[C@@H](n2cnc3c(N)ncnc32)[C@H](O)[C@@H]1OP(=O)([O-])[O-])[C@@H](O)C(=O)NCCC(=O)NCCSC(=O)Cc1ccc(O)c(O)c1
- H2O [water]: CHEBI:15377; formula H2O, charge 0; SMILES O
Right side:
- 3,4-dihydroxyphenylacetate [(3,4-dihydroxyphenyl)acetate]: CHEBI:17612; formula C8H7O4, charge -1; SMILES O=C([O-])Cc1ccc(O)c(O)c1
- CoA [coenzyme A(4−)]: CHEBI:57287; formula C21H32N7O16P3S, charge -4; SMILES CC(C)(COP(=O)([O-])OP(=O)([O-])OC[C@H]1O[C@@H](n2cnc3c(N)ncnc32)[C@H](O)[C@@H]1OP(=O)([O-])[O-])[C@@H](O)C(=O)NCCC(=O)NCCS
- H(+) [hydron]: CHEBI:15378; formula H, charge 1; SMILES [H+]
Reaction SMILES (left to right): CC(C)(COP(=O)([O-])OP(=O)([O-])OC[C@H]1O[C@@H](N2C=NC3=C2N=CN=C3N)[C@H](O)[C@@H]1OP(=O)([O-])[O-])[C@@H](O)C(=O)NCCC(=O)NCCSC(=O)CC1=CC(O)=C(O)C=C1.[H]O[H]>>O=C([O-])CC1=CC(O)=C(O)C=C1.CC(C)(COP(=O)([O-])OP(=O)([O-])OC[C@H]1O[C@@H](N2C=NC3=C2N=CN=C3N)[C@H](O)[C@@H]1OP(=O)([O-])[O-])[C@@H](O)C(=O)NCCC(=O)NCCS.[H+]
Status: approved, chemically balanced.

Literature: PMID:16464851

These participants make up RHEA:70419: 3,4-dihydroxyphenylacetyl-CoA + H2O = 3,4-dihydroxyphenylacetate + CoA + H(+)
Gene Ontology function: GO:0016289 acyl-CoA hydrolase activity
Cross-references: EcoCyc RXN0-5065; MetaCyc RXN0-5065
Specific form of: an acyl-CoA + H2O = a carboxylate + CoA + H(+) (RHEA:70423)
